sestd1 (ZFIN:ZDB-GENE-030801-1)
GO-CAM causal activity model. Organism: Danio rerio.

Annotated activities:
- sestd1 acts causally upstream of or within blood vessel morphogenesis [mutant phenotype: PMID 17531218]